Category: B-cell lymphoma
Organism: Homo sapiens
Source: UniProt tissue, tissue

Members (3):
1. LINC00114, MIR17HG, SIT1